A lipid-related gene of Danio rerio (LIPID MAPS Proteome Database).

Similarity: Belongs to the G-protein coupled receptor 1 family.
GO function: cannabinoid receptor activity (IEA)
GO process: axonal fasciculation (IMP); axonogenesis (IMP); lipid biosynthetic process (IMP); positive regulation of feeding behavior (IMP)
GO component: integral component of membrane (IEA)
Domains: Cannabinoid receptor family; Cannabinoid receptor type 1; G protein-coupled receptor, rhodopsin-like; GPCR, rhodopsin-like, 7TM

The entry described above is cnr1, cannabinoid receptor 1 (Danio rerio).